Caption: Expression changes of metabolism genes in rice stamens in response to Ustilaginoidea virens infection. Rice stamens were collected from mock‐ and U. virens P4‐inoculated spikelets of rice accession Pu6 and subjected to comparative RNA‐Seq analysis. Differentially expressed genes (DEGs) (absolute Log2 Fold change ≥1 and P value < 0.05) were mapped to the Metabolism pathway with MapMan software. Red points represent upregulated genes, while blue points represent downregulated ones. Dotted line rectangles represent pathways of particular interest. Expression data are included in .
Paper: The false smut pathogen Ustilaginoidea virens requires rice stamens for false smut ball formation. Jing Fan, et al. Environ Microbiol. 2020 Feb;22(2):646-659. PMC7028044, F6
Pathway figure: Expression changes of metabolism genes in rice stamens in response to Ustilaginoidea virens infection
